MNXR155329: reaction in the MetaNetX namespace

Reaction: Corrinoid Fe-S protein + acetyl-CoA = Methylated corrinoid Fe-S protein + CO + CoA
Not balanced or not checked.
Compounds:
- Corrinoid Fe-S protein (MNXM1092976; biggM:fes)
- acetyl-CoA (MNXM1104266; chebi:57288), C23H34N7O17P3S, charge -4, SMILES CC(=O)SCCNC(=O)CCNC(=O)[C@H](O)C(C)(C)COP(=O)([O-])OP(=O)([O-])OC[C@H]1O[C@@H](N2C=NC3=C2N=CN=C3N)[C@H](O)[C@@H]1OP(=O)([O-])[O-]
- Methylated corrinoid Fe-S protein (MNXM1092977; biggM:fesm)
- CO (MNXM726637; chebi:17245), CO, charge 0, SMILES [C-]#[O+]
- CoA (MNXM727276; chebi:57287), C21H32N7O16P3S, charge -4, SMILES CC(C)(COP(=O)([O-])OP(=O)([O-])OC[C@H]1O[C@@H](N2C=NC3=C2N=CN=C3N)[C@H](O)[C@@H]1OP(=O)([O-])[O-])[C@@H](O)C(=O)NCCC(=O)NCCS

The same reaction in each source database:
- BiGG COMCOA: Acetyl-CoA + 3 H+ + Corrinoid Fe-S protein = Coenzyme A + Carbon monoxide + Methylated corrinoid Fe-S protein
